EC 1.1.99.B3: glucooligosaccharide oxidase (BRENDA) (part 1 of 2)
Synonyms: gluco-oligosaccharide oxidase, glucooligosaccharide oxidase, GOOX, GOOX-VN

Kiryu, T.; Nakano, H.; Kiso, T.; Murakami, H. Purification and characterization of a carbohydrate: acceptor oxidoreductase from Paraconiothyrium sp. that produces lactobionic acid efficiently (2008), Biosci. Biotechnol. Biochem., 72, 833-841.
Organisms: Paraconiothyrium sp.
Protein: isolated as fungal strain KD-3 from soil, identified as Paraconiothyrium sp. according to 18S rDNA and ITS-5.8 S rDNA analysis
Substrates and products: 6-deoxy-D-glucose + 2,6-dichlorophenol indophenol -> ? (hexoses as substrates determined, 2,6-dichlorophenol indophenol as electron acceptor); 6-deoxy-D-glucose + O2 -> ? (hexoses as substrates determined); beta-D-glucose + 2,6-dichlorophenol indophenol -> D-glucono-1,5-lactone + ? (DCIP, electron acceptor specificity determined); beta-D-glucose + O2 -> D-glucono-1,5-lactone + H2O2 (kinetic parameters for various sugars shown, enzyme properties compared to other sugar oxidizing enzymes); cellobiose + 2,6-dichlorophenol indophenol -> ? (disaccharides as substrates determined, 2,6-dichlorophenol indophenol as electron acceptor); cellobiose + O2 -> ? (disaccharides as substrates determined); cellohexaose + O2 -> ? (oligosaccharides as substrates determined); cellopentaose + O2 -> ? (oligosaccharides as substrates determined); cellotetraose + O2 -> ? (oligosaccharides as substrates determined); cellotriose + O2 -> ? (oligosaccharides as substrates determined); D-fructose + O2 -> ? (oligosaccharides as substrates determined); D-galactose + 2,6-dichlorophenol indophenol -> ? (hexoses as substrates determined, 2,6-dichlorophenol indophenol as electron acceptor); D-galactose + O2 -> ? (hexoses as substrates determined); D-glucose + acceptor -> ?; D-mannose + O2 -> ? (hexoses as substrates determined); D-xylobiose + O2 -> ? (oligosaccharides as substrates determined); D-xylose + 2,6-dichlorophenol indophenol -> ? (pentoses as substrates determined, 2,6-dichlorophenol indophenol as electron acceptor); D-xylose + O2 -> ? (pentoses as substrates determined); L-arabinose + 2,6-dichlorophenol indophenol -> ? (pentoses as substrates determined, 2,6-dichlorophenol indophenol as electron acceptor); L-arabinose + O2 -> ? (pentoses as substrates determined); lactose + 2,6-dichlorophenol indophenol -> ? (substrate specificity for alpha-lactose and beta-lactose determined); lactose + O2 -> ? (substrate specificity for alpha-lactose and beta-lactose determined); maltohexaose + O2 -> ? (oligosaccharides as substrates determined); maltopentaose + O2 -> ? (oligosaccharides as substrates determined); maltose + 2,6-dichlorophenol indophenol -> ? (disaccharides as substrates determined, 2,6-dichlorophenol indophenol as electron acceptor); maltose + O2 -> ? (disaccharides as substrates determined); maltotetraose + O2 -> ? (oligosaccharides as substrates determined); maltotriose + O2 -> ? (oligosaccharides as substrates determined); xylobiose + 2,6-dichlorophenol indophenol -> ? (disaccharides as substrates determined, 2,6-dichlorophenol indophenol as electron acceptor); xylobiose + O2 -> ? (disaccharides as substrates determined)
Cofactors: FAD (absorption spectra determined)
KM: 0.03 mM for cellopentaose (2,6-dichlorophenol indophenol used as electron acceptor); 0.06 mM for cellotriose (2,6-dichlorophenol indophenol used as electron acceptor); 0.06 mM for cellotetraose (2,6-dichlorophenol indophenol used as electron acceptor); 0.06 mM for cellohexaose (2,6-dichlorophenol indophenol used as electron acceptor); 0.08 mM for cellobiose (2,6-dichlorophenol indophenol used as electron acceptor); 0.09 mM for xylobiose (O2 used as electron acceptor); 0.11 mM for lactose (O2 used as electron acceptor); 0.11 mM for cellotriose (O2 used as electron acceptor); 0.13 mM for cellobiose (O2 used as electron acceptor); 0.15 mM for cellopentaose (O2 used as electron acceptor); 0.16 mM for cellohexaose (O2 used as electron acceptor); 0.19 mM for lactose (2,6-dichlorophenol indophenol used as electron acceptor); 0.21 mM for xylobiose (2,6-dichlorophenol indophenol used as electron acceptor); 0.26 mM for cellotetraose (O2 used as electron acceptor); 2-3 mM for D-xylose (O2 used as electron acceptor); 4.9 mM for maltose (2,6-dichlorophenol indophenol used as electron acceptor); 6.7 mM for D-xylose (2,6-dichlorophenol indophenol used as electron acceptor); 11 mM for maltopentaose (2,6-dichlorophenol indophenol used as electron acceptor); 11 mM for maltose (O2 used as electron acceptor); 12 mM for maltotetraose (2,6-dichlorophenol indophenol used as electron acceptor); 13 mM for maltohexaose (O2 used as electron acceptor); 18 mM for maltotriose (2,6-dichlorophenol indophenol used as electron acceptor); 20 mM for D-glucose (2,6-dichlorophenol indophenol used as electron acceptor); 25 mM for D-glucose (O2 used as electron acceptor); 30 mM for maltohexaose (2,6-dichlorophenol indophenol used as electron acceptor); 30 mM for maltotriose (O2 used as electron acceptor); 30 mM for maltotetraose (O2 used as electron acceptor); 32 mM for maltopentaose (O2 used as electron acceptor); 47 mM for L-arabinose (O2 used as electron acceptor); 52 mM for 6-deoxy-D-glucose (O2 used as electron acceptor); 61 mM for D-galactose (2,6-dichlorophenol indophenol used as electron acceptor); 75 mM for 6-deoxy-D-glucose (2,6-dichlorophenol indophenol used as electron acceptor); 85 mM for L-arabinose (2,6-dichlorophenol indophenol used as electron acceptor); 91 mM for D-galactose (O2 used as electron acceptor)
kcat: 0.25 s-1 for D-galactose (2,6-dichlorophenol indophenol used as electron acceptor); 0.35 s-1 for maltohexaose (2,6-dichlorophenol indophenol used as electron acceptor); 0.45 s-1 for 6-deoxy-D-glucose (O2 used as electron acceptor); 0.46 s-1 for D-glucose (2,6-dichlorophenol indophenol used as electron acceptor); 0.57 s-1 for maltohexaose (O2 used as electron acceptor); 0.58 s-1 for D-xylose (2,6-dichlorophenol indophenol used as electron acceptor); 0.73 s-1 for L-arabinose (O2 used as electron acceptor); 0.76 s-1 for maltose (2,6-dichlorophenol indophenol used as electron acceptor); 0.81 s-1 for 6-deoxy-D-glucose (2,6-dichlorophenol indophenol used as electron acceptor); 0.9 s-1 for maltopentaose (2,6-dichlorophenol indophenol used as electron acceptor); 1.1 s-1 for L-arabinose (2,6-dichlorophenol indophenol used as electron acceptor); 1.1 s-1 for cellopentaose (2,6-dichlorophenol indophenol used as electron acceptor); 1.1 s-1 for cellohexaose (2,6-dichlorophenol indophenol used as electron acceptor); 1.4 s-1 for cellotetraose (2,6-dichlorophenol indophenol used as electron acceptor); 1.5 s-1 for cellotriose (2,6-dichlorophenol indophenol used as electron acceptor); 1.5 s-1 for D-galactose (O2 used as electron acceptor); 1.7 s-1 for D-xylose (O2 used as electron acceptor); 1.8 s-1 for maltopentaose (O2 used as electron acceptor); 2 s-1 for maltose (O2 used as electron acceptor); 2.1 s-1 for D-glucose (O2 used as electron acceptor); 2.2 s-1 for maltotriose (2,6-dichlorophenol indophenol used as electron acceptor); 2.3 s-1 for maltotriose (O2 used as electron acceptor); 2.3 s-1 for maltotetraose (O2 used as electron acceptor); 2.6 s-1 for maltotetraose (2,6-dichlorophenol indophenol used as electron acceptor); 3 s-1 for xylobiose (2,6-dichlorophenol indophenol used as electron acceptor); 3.3 s-1 for xylobiose (O2 used as electron acceptor); 4.4 s-1 for lactose (2,6-dichlorophenol indophenol used as electron acceptor); 6.3 s-1 for lactose (O2 used as electron acceptor); 7.4 s-1 for cellobiose (2,6-dichlorophenol indophenol used as electron acceptor); 7.5 s-1 for cellotriose (O2 used as electron acceptor); 9 s-1 for cellobiose (O2 used as electron acceptor); 9 s-1 for cellopentaose (O2 used as electron acceptor); 10 s-1 for cellohexaose (O2 used as electron acceptor); 11 s-1 for cellotetraose (O2 used as electron acceptor)
Specific activity: enzyme purified and characterized, identified as a carbohydrate-acceptor oxidoreductase according to its molecular and structural properties and according to its specificity for electron donors and acceptors
Molecular weight: 54000 Da (gel filtration, SDS-PAGE)
pH optimum: 5.5 (most active at pH 5.5 if O2 is used as electron acceptor)
pH range: 2-7 (stable in a pH range of 2.0-7.0 at 30°C)
Purification: gel filtration, SDS-PAGE

Huang, C.H.; Winkler, A.; Chen, C.L.; Lai, W.L.; Tsai, Y.C.; Macheroux, P.; Liaw, S.H. Functional roles of the 6-S-cysteinyl, 8alpha-N1-histidyl FAD in glucooligosaccharide oxidase from Acremonium strictum (2008), J. Biol. Chem., 283, 30990-30996.
Organisms: Sarocladium strictum
Protein: gluO (Q6PW77)
Substrates and products: cello-oligosaccharide + acceptor -> ?; cellobiose + acceptor -> ?; D-glucose + acceptor -> ?; lactose + acceptor -> ?; malto-oligosaccharide + acceptor -> ?; maltose + acceptor -> ?
Cofactors: FAD (covalently bound)
KM: 0.061 mM for cellobiose (wild type protein); 0.22 mM for cellobiose (H70A mutant protein); 0.4 mM for cellobiose (C130A mutant protein)
kcat: 0.22 s-1 for cellobiose (H70A mutant protein); 0.58 s-1 for cellobiose (C130A mutant protein); 11.9 s-1 for cellobiose (wild type protein)
Post-translational modification: glycoprotein
Variants: C130A (FAD binding site, FAD covalently attached); H70A (FAD binding site, FAD covalently attached); H70A/C130A (no activity, lack of essential FAD cofactor); Y310A (larger amount of carbohydrates)
Stability: and wild-type proteins are 1.9 M, 2.4 M, 2.6 M, and 3.2 M, respectively.; and wild-type proteins are 48°C, 52°C, 46°C, and 56°C, respectively.; The melting temperatures for the H70A, C130A, H70A/C130A,; The [guanidine HCl]1/2 values for the H70A, C130A, H70A/C130A,
Names used: glucooligosaccharide oxidase; GOOX

Foumani, M.; Vuong, T.V.; Master, E.R. Altered substrate specificity of the gluco-oligosaccharide oxidase from Acremonium strictum (2011), Biotechnol. Bioeng., 108, 2261-2269.
Organisms: Sarocladium strictum, Sarocladium strictum CBS 346.70
Protein: gluO (Q6PW77) [Sarocladium strictum, Sarocladium strictum CBS 346.70]
Natural substrates and products: cellobiose + O2 -> ? + H2O2 [Sarocladium strictum, Sarocladium strictum CBS 346.70]; cellotriose + O2 -> ? + H2O2 [Sarocladium strictum, Sarocladium strictum CBS 346.70]; D-galactose + O2 -> ? + H2O2 [Sarocladium strictum]; D-glucose + O2 -> ? + H2O2 (highest catalytic efficiency with D-glucose) [Sarocladium strictum]; D-xylose + O2 -> ? + H2O2 [Sarocladium strictum, Sarocladium strictum CBS 346.70]; maltose + O2 -> ? + H2O2 [Sarocladium strictum, Sarocladium strictum CBS 346.70]; no activity with mannose [Sarocladium strictum, Sarocladium strictum CBS 346.70]; N-acetyl-D-glucosamine + O2 -> ? + H2O2 [Sarocladium strictum]; xylobiose + O2 -> ? + H2O2 [Sarocladium strictum]; xylotriose + O2 -> ? + H2O2 [Sarocladium strictum]
KM: 0.07 mM for cellobiose (wild type enzyme, at 37°C and pH 8.0) [Sarocladium strictum]; 0.083 mM for cellobiose (mutant enzyme W351F, at 37°C and pH 8.0) [Sarocladium strictum]; 0.085 mM for cellotriose (wild type enzyme, at 37°C and pH 8.0) [Sarocladium strictum]; 0.098 mM for xylobiose (wild type enzyme, at 37°C and pH 8.0) [Sarocladium strictum]; 0.1 mM for xylotriose (wild type enzyme, at 37°C and pH 8.0) [Sarocladium strictum]; 0.11 mM for cellotriose (mutant enzyme W351F, at 37°C and pH 8.0) [Sarocladium strictum]; 0.25 mM for cellobiose (mutant enzyme Y300A, at 37°C and pH 8.0) [Sarocladium strictum]; 0.25 mM for cellotriose (mutant enzyme Y300A, at 37°C and pH 8.0) [Sarocladium strictum]; 0.31 mM for xylotriose (mutant enzyme W351F, at 37°C and pH 8.0) [Sarocladium strictum]; 0.35 mM for xylobiose (mutant enzyme W351F, at 37°C and pH 8.0) [Sarocladium strictum]; 0.38 mM for cellobiose (mutant enzyme Y300N, at 37°C and pH 8.0) [Sarocladium strictum]; 0.44 mM for cellotriose (mutant enzyme Y300N, at 37°C and pH 8.0) [Sarocladium strictum]; 2.81 mM for maltose (wild type enzyme, at 37°C and pH 8.0) [Sarocladium strictum]; 3.11 mM for D-glucose (mutant enzyme Y300N, at 37°C and pH 8.0) [Sarocladium strictum]; 3.15 mM for xylotriose (mutant enzyme Y300A, at 37°C and pH 8.0) [Sarocladium strictum]; 4.3 mM for xylotriose (mutant enzyme Y300N, at 37°C and pH 8.0) [Sarocladium strictum]; 4.83 mM for xylobiose (mutant enzyme Y300N, at 37°C and pH 8.0) [Sarocladium strictum]; 5 mM for maltose (mutant enzyme W351F, at 37°C and pH 8.0) [Sarocladium strictum]; 5.11 mM for xylobiose (mutant enzyme Y300A, at 37°C and pH 8.0) [Sarocladium strictum]; 8.1 mM for D-glucose (mutant enzyme Y300A, at 37°C and pH 8.0) [Sarocladium strictum]; 11 mM for maltose (mutant enzyme Y300A, at 37°C and pH 8.0) [Sarocladium strictum]; 17.4 mM for D-glucose (wild type enzyme, at 37°C and pH 8.0) [Sarocladium strictum]; 19.6 mM for maltose (mutant enzyme Y300N, at 37°C and pH 8.0) [Sarocladium strictum]; 31 mM for D-glucose (mutant enzyme W351F, at 37°C and pH 8.0) [Sarocladium strictum]; 32 mM for D-xylose (mutant enzyme Y300N, at 37°C and pH 8.0) [Sarocladium strictum]; 36.1 mM for D-galactose (mutant enzyme W351F, at 37°C and pH 8.0) [Sarocladium strictum]; 51.8 mM for D-xylose (mutant enzyme Y300A, at 37°C and pH 8.0) [Sarocladium strictum]; 56 mM for N-acetyl-D-glucosamine (mutant enzyme Y300N, at 37°C and pH 8.0) [Sarocladium strictum]; 92 mM for N-acetyl-D-glucosamine (mutant enzyme Y300A, at 37°C and pH 8.0) [Sarocladium strictum]; 96 mM for D-galactose (mutant enzyme Y300A, at 37°C and pH 8.0) [Sarocladium strictum]; 105 mM for D-xylose (wild type enzyme, at 37°C and pH 8.0) [Sarocladium strictum]; 110 mM for D-galactose (mutant enzyme Y300N, at 37°C and pH 8.0) [Sarocladium strictum]; 132 mM for D-galactose (wild type enzyme, at 37°C and pH 8.0) [Sarocladium strictum]; 288 mM for D-xylose (mutant enzyme W351F, at 37°C and pH 8.0) [Sarocladium strictum]; 340 mM for N-acetyl-D-glucosamine (wild type enzyme, at 37°C and pH 8.0) [Sarocladium strictum]; 950 mM for N-acetyl-D-glucosamine (mutant enzyme W351F, at 37°C and pH 8.0) [Sarocladium strictum]
kcat: 4.6 s-1 for D-xylose (mutant enzyme W351F, at 37°C and pH 8.0) [Sarocladium strictum]; 5.3 s-1 for cellotriose (mutant enzyme W351F, at 37°C and pH 8.0) [Sarocladium strictum]; 5.3 s-1 for D-xylose (wild type enzyme, at 37°C and pH 8.0) [Sarocladium strictum]; 5.4 s-1 for maltose (mutant enzyme W351F, at 37°C and pH 8.0) [Sarocladium strictum]; 5.6 s-1 for D-glucose (mutant enzyme W351F, at 37°C and pH 8.0) [Sarocladium strictum]; 5.7 s-1 for cellobiose (mutant enzyme W351F, at 37°C and pH 8.0) [Sarocladium strictum]; 6 s-1 for maltose (wild type enzyme, at 37°C and pH 8.0) [Sarocladium strictum]; 6 s-1 for cellotriose (wild type enzyme, at 37°C and pH 8.0) [Sarocladium strictum]; 6.3 s-1 for cellobiose (wild type enzyme, at 37°C and pH 8.0) [Sarocladium strictum]; 6.6 s-1 for D-galactose (mutant enzyme W351F, at 37°C and pH 8.0) [Sarocladium strictum]; 7.2 s-1 for D-galactose (wild type enzyme, at 37°C and pH 8.0) [Sarocladium strictum]; 7.5 s-1 for D-glucose (wild type enzyme, at 37°C and pH 8.0) [Sarocladium strictum]; 7.8 s-1 for N-acetyl-D-glucosamine (mutant enzyme W351F, at 37°C and pH 8.0) [Sarocladium strictum]; 7.9 s-1 for xylotriose (mutant enzyme W351F, at 37°C and pH 8.0) [Sarocladium strictum]; 8 s-1 for xylobiose (mutant enzyme W351F, at 37°C and pH 8.0) [Sarocladium strictum]; 8.1 s-1 for N-acetyl-D-glucosamine (wild type enzyme, at 37°C and pH 8.0) [Sarocladium strictum]; 8.3 s-1 for xylotriose (wild type enzyme, at 37°C and pH 8.0) [Sarocladium strictum]; 8.8 s-1 for xylobiose (wild type enzyme, at 37°C and pH 8.0) [Sarocladium strictum]; 10 s-1 for cellotriose (mutant enzyme Y300N, at 37°C and pH 8.0) [Sarocladium strictum]; 10.4 s-1 for maltose (mutant enzyme Y300A, at 37°C and pH 8.0) [Sarocladium strictum]; 10.4 s-1 for maltose (mutant enzyme Y300N, at 37°C and pH 8.0) [Sarocladium strictum]; 10.8 s-1 for D-glucose (mutant enzyme Y300N, at 37°C and pH 8.0) [Sarocladium strictum]; 11.2 s-1 for cellotriose (mutant enzyme Y300A, at 37°C and pH 8.0) [Sarocladium strictum]; 11.3 s-1 for D-xylose (mutant enzyme Y300A, at 37°C and pH 8.0) [Sarocladium strictum]; 11.3 s-1 for N-acetyl-D-glucosamine (mutant enzyme Y300N, at 37°C and pH 8.0) [Sarocladium strictum]; 11.4 s-1 for cellobiose (mutant enzyme Y300N, at 37°C and pH 8.0) [Sarocladium strictum]; 11.7 s-1 for D-xylose (mutant enzyme Y300N, at 37°C and pH 8.0) [Sarocladium strictum]; 11.8 s-1 for D-galactose (mutant enzyme Y300N, at 37°C and pH 8.0) [Sarocladium strictum]; 12 s-1 for xylobiose (mutant enzyme Y300N, at 37°C and pH 8.0) [Sarocladium strictum]; 12 s-1 for xylotriose (mutant enzyme Y300N, at 37°C and pH 8.0) [Sarocladium strictum]; 12.8 s-1 for N-acetyl-D-glucosamine (mutant enzyme Y300A, at 37°C and pH 8.0) [Sarocladium strictum]; 13.2 s-1 for D-glucose (mutant enzyme Y300A, at 37°C and pH 8.0) [Sarocladium strictum]; 13.3 s-1 for D-galactose (mutant enzyme Y300A, at 37°C and pH 8.0) [Sarocladium strictum]; 13.3 s-1 for xylobiose (mutant enzyme Y300A, at 37°C and pH 8.0) [Sarocladium strictum]; 13.7 s-1 for cellobiose (mutant enzyme Y300A, at 37°C and pH 8.0) [Sarocladium strictum]; 13.9 s-1 for xylotriose (mutant enzyme Y300A, at 37°C and pH 8.0) [Sarocladium strictum]
kcat/KM: 0.008 mM-1 s-1 for N-acetyl-D-glucosamine (mutant enzyme W351F, at 37°C and pH 8.0) [Sarocladium strictum]; 0.02 mM-1 s-1 for D-xylose (mutant enzyme W351F, at 37°C and pH 8.0) [Sarocladium strictum]; 0.02 mM-1 s-1 for N-acetyl-D-glucosamine (wild type enzyme, at 37°C and pH 8.0) [Sarocladium strictum]; 0.05 mM-1 s-1 for D-xylose (wild type enzyme, at 37°C and pH 8.0) [Sarocladium strictum]; 0.06 mM-1 s-1 for D-galactose (wild type enzyme, at 37°C and pH 8.0) [Sarocladium strictum]; 0.11 mM-1 s-1 for D-galactose (mutant enzyme Y300N, at 37°C and pH 8.0) [Sarocladium strictum]; 0.14 mM-1 s-1 for D-galactose (mutant enzyme Y300A, at 37°C and pH 8.0) [Sarocladium strictum]; 0.14 mM-1 s-1 for N-acetyl-D-glucosamine (mutant enzyme Y300A, at 37°C and pH 8.0) [Sarocladium strictum]; 0.18 mM-1 s-1 for D-glucose (mutant enzyme W351F, at 37°C and pH 8.0) [Sarocladium strictum]; 0.18 mM-1 s-1 for D-galactose (mutant enzyme W351F, at 37°C and pH 8.0) [Sarocladium strictum]; 0.2 mM-1 s-1 for N-acetyl-D-glucosamine (mutant enzyme Y300N, at 37°C and pH 8.0) [Sarocladium strictum]; 0.22 mM-1 s-1 for D-xylose (mutant enzyme Y300A, at 37°C and pH 8.0) [Sarocladium strictum]; 0.36 mM-1 s-1 for D-xylose (mutant enzyme Y300N, at 37°C and pH 8.0) [Sarocladium strictum]; 0.43 mM-1 s-1 for D-glucose (wild type enzyme, at 37°C and pH 8.0) [Sarocladium strictum]; 0.53 mM-1 s-1 for maltose (mutant enzyme Y300N, at 37°C and pH 8.0) [Sarocladium strictum]; 0.95 mM-1 s-1 for maltose (mutant enzyme Y300A, at 37°C and pH 8.0) [Sarocladium strictum]; 1.1 mM-1 s-1 for maltose (mutant enzyme W351F, at 37°C and pH 8.0) [Sarocladium strictum]; 1.63 mM-1 s-1 for D-glucose (mutant enzyme Y300A, at 37°C and pH 8.0) [Sarocladium strictum]; 2.13 mM-1 s-1 for maltose (wild type enzyme, at 37°C and pH 8.0) [Sarocladium strictum]; 2.48 mM-1 s-1 for xylobiose (mutant enzyme Y300N, at 37°C and pH 8.0) [Sarocladium strictum]; 2.6 mM-1 s-1 for xylobiose (mutant enzyme Y300A, at 37°C and pH 8.0) [Sarocladium strictum]; 2.83 mM-1 s-1 for xylotriose (mutant enzyme Y300N, at 37°C and pH 8.0) [Sarocladium strictum]; 3.6 mM-1 s-1 for D-glucose (mutant enzyme Y300N, at 37°C and pH 8.0) [Sarocladium strictum]; 4.33 mM-1 s-1 for xylotriose (mutant enzyme Y300A, at 37°C and pH 8.0) [Sarocladium strictum]; 23.3 mM-1 s-1 for xylobiose (mutant enzyme W351F, at 37°C and pH 8.0) [Sarocladium strictum]; 23.3 mM-1 s-1 for cellotriose (mutant enzyme Y300N, at 37°C and pH 8.0) [Sarocladium strictum]; 25 mM-1 s-1 for xylotriose (mutant enzyme W351F, at 37°C and pH 8.0) [Sarocladium strictum]; 30 mM-1 s-1 for cellobiose (mutant enzyme Y300N, at 37°C and pH 8.0) [Sarocladium strictum]; 45 mM-1 s-1 for cellotriose (mutant enzyme Y300A, at 37°C and pH 8.0) [Sarocladium strictum]; 48.3 mM-1 s-1 for cellotriose (mutant enzyme W351F, at 37°C and pH 8.0) [Sarocladium strictum]; 56.7 mM-1 s-1 for cellobiose (mutant enzyme Y300A, at 37°C and pH 8.0) [Sarocladium strictum]; 68.3 mM-1 s-1 for cellobiose (mutant enzyme W351F, at 37°C and pH 8.0) [Sarocladium strictum]; 70 mM-1 s-1 for cellotriose (wild type enzyme, at 37°C and pH 8.0) [Sarocladium strictum]; 85 mM-1 s-1 for xylotriose (wild type enzyme, at 37°C and pH 8.0) [Sarocladium strictum]; 90 mM-1 s-1 for xylobiose (wild type enzyme, at 37°C and pH 8.0) [Sarocladium strictum]; 100 mM-1 s-1 for cellobiose (wild type enzyme, at 37°C and pH 8.0) [Sarocladium strictum]
Source tissue: culture condition:wheat bran-grown cell [Sarocladium strictum]
Variants: W351F (the mutant shows reduced kcat values for monosaccharide and oligosaccharide substrates) [Sarocladium strictum]; Y300A (the mutation doubles kcat values for monosaccharide and oligosaccharide substrates) [Sarocladium strictum]; Y300N (the mutation doubles kcat values for monosaccharide and oligosaccharide substrates) [Sarocladium strictum]
Cloning: expressed in Pichia pastoris strain GS115 [Sarocladium strictum]
Purification: Ni-NTA resin column chromatography [Sarocladium strictum]
Names used: gluco-oligosaccharide oxidase [Sarocladium strictum]; GOOX [Sarocladium strictum]

Vuong, T.V.; Vesterinen, A.H.; Foumani, M.; Juvonen, M.; Seppaelae, J.; Tenkanen, M.; Master, E.R. Xylo- and cello-oligosaccharide oxidation by gluco-oligosaccharide oxidase from Sarocladium strictum and variants with reduced substrate inhibition (2013), Biotechnol. Biofuels, 6, 148.
Organisms: Sarocladium strictum, Sarocladium strictum CBS 346.70
Protein: D7PF15 [Sarocladium strictum, Sarocladium strictum CBS 346.70]
Substrates and products: 4-O-methyl-alpha-D-glucopyranosyl uronic acid-(1->2)-beta-D-xylopyranosyl-(1->4)-beta-D-xylopyranosyl-(1->4)-D-xylose + O2 -> 4-O-methyl-alpha-D-glucopyranosyl uronic acid-(1->2)-beta-D-xylopyranosyl-(1->4)-beta-D-xylopyranosyl-(1->4)-D-xylono-1,5-lactone + H2O2 [Sarocladium strictum, Sarocladium strictum CBS 346.70]; alpha-L-arabinofuranosyl-(1->2)-[alpha-L-arabinofuranosyl-(1->3)]-beta-D-xylopyranosyl-(1->4)-beta-D-xylopyranosyl-(1->4)-D-xylose + O2 -> alpha-L-arabinofuranosyl-(1->2)-[alpha-L-arabinofuranosyl-(1->3)]-beta-D-xylopyranosyl-(1->4)-beta-D-xylopyranosyl-(1->4)-D-xylono-1,5-lactone + H2O2 [Sarocladium strictum, Sarocladium strictum CBS 346.70]; alpha-L-arabinofuranosyl-(1->3)-beta-D-xylopyranosyl-(1->4)-D-xylose + O2 -> alpha-L-arabinofuranosyl-(1->3)-beta-D-xylopyranosyl-(1->4)-D-xylono-1,5-lactone + H2O2 [Sarocladium strictum, Sarocladium strictum CBS 346.70]; cellobiose + O2 -> cellobiono-1,5-lactone + H2O2 [Sarocladium strictum, Sarocladium strictum CBS 346.70]; cellohexaose + O2 -> cellohexaono-1,5-lactone + H2O2 [Sarocladium strictum]; cellopentaose + O2 -> cellopentaono-1,5-lactone + H2O2 [Sarocladium strictum]; cellotetraose + O2 -> cellotetraono-1,5-lactone + H2O2 [Sarocladium strictum]; cellotriose + O2 -> cellotriono-1,5-lactone + H2O2 [Sarocladium strictum]; D-glucose + O2 -> D-glucono-1,5-lactone + H2O2 [Sarocladium strictum, Sarocladium strictum CBS 346.70]; D-xylose + O2 -> D-xylono-1,5-lactone + H2O2 [Sarocladium strictum]; xylobiose + O2 -> xylobiono-1,5-lactone + H2O2 (highest activity) [Sarocladium strictum]; xylohexaose + O2 -> xylohexaono-1,5-lactone + H2O2 [Sarocladium strictum]; xylopentaose + O2 -> xylopentaono-1,5-lactone + H2O2 [Sarocladium strictum]; xylotetraose + O2 -> xylotetraono-1,5-lactone + H2O2 [Sarocladium strictum]; xylotriose + O2 -> xylotriono-1,5-lactone + H2O2 [Sarocladium strictum]
Cofactors: FAD [Sarocladium strictum]
KM: 0.005 mM for xylohexaose (mutant enzyme A38V, at pH 8.0 and 37°C) [Sarocladium strictum]; 0.039 mM for cellobiose (mutant enzyme A38V, at pH 8.0 and 37°C) [Sarocladium strictum]; 0.04 mM for cellobiose (wild type enzyme, at pH 8.0 and 37°C) [Sarocladium strictum]; 0.05 mM for cellotriose (wild type enzyme, at pH 8.0 and 37°C) [Sarocladium strictum]; 0.05 mM for xylopentaose (wild type enzyme, at pH 8.0 and 37°C) [Sarocladium strictum]; 0.05 mM for cellotriose (mutant enzyme A38V, at pH 8.0 and 37°C) [Sarocladium strictum]; 0.05 mM for xylobiose (mutant enzyme A38V, at pH 8.0 and 37°C) [Sarocladium strictum]; 0.05 mM for xylopentaose (mutant enzyme A38V, at pH 8.0 and 37°C) [Sarocladium strictum]; 0.05 mM for cellobiose (mutant enzyme A38V/S388N, at pH 8.0 and 37°C) [Sarocladium strictum]; 0.052 mM for alpha-L-arabinofuranosyl-(1->3)-beta-D-xylopyranosyl-(1->4)-D-xylose (mutant enzyme A38V, at pH 8.0 and 37°C) [Sarocladium strictum]; 0.057 mM for xylobiose (wild type enzyme, at pH 8.0 and 37°C) [Sarocladium strictum]; 0.057 mM for cellopentaose (mutant enzyme A38V, at pH 8.0 and 37°C) [Sarocladium strictum]; 0.059 mM for alpha-L-arabinofuranosyl-(1->3)-beta-D-xylopyranosyl-(1->4)-D-xylose (wild type enzyme, at pH 8.0 and 37°C) [Sarocladium strictum]; 0.06 mM for cellopentaose (wild type enzyme, at pH 8.0 and 37°C) [Sarocladium strictum]; 0.06 mM for xylohexaose (wild type enzyme, at pH 8.0 and 37°C) [Sarocladium strictum]; 0.06 mM for cellotetraose (mutant enzyme A38V, at pH 8.0 and 37°C) [Sarocladium strictum]; 0.067 mM for xylotetraose (mutant enzyme A38V, at pH 8.0 and 37°C) [Sarocladium strictum]; 0.07 mM for cellotetraose (wild type enzyme, at pH 8.0 and 37°C) [Sarocladium strictum]; 0.07 mM for xylotetraose (wild type enzyme, at pH 8.0 and 37°C) [Sarocladium strictum]; 0.078 mM for alpha-L-arabinofuranosyl-(1->2)-[alpha-L-arabinofuranosyl-(1->3)]-beta-D-xylopyranosyl-(1->4)-beta-D-xylopyranosyl-(1->4)-D-xylose (wild type enzyme, at pH 8.0 and 37°C) [Sarocladium strictum]; 0.08 mM for xylotriose (wild type enzyme, at pH 8.0 and 37°C) [Sarocladium strictum]; 0.08 mM for cellohexaose (wild type enzyme, at pH 8.0 and 37°C) [Sarocladium strictum]; 0.08 mM for xylotriose (mutant enzyme A38V, at pH 8.0 and 37°C) [Sarocladium strictum]; 0.08 mM for cellohexaose (mutant enzyme A38V, at pH 8.0 and 37°C) [Sarocladium strictum]; 0.08 mM for cellotriose (mutant enzyme A38V/S388N, at pH 8.0 and 37°C) [Sarocladium strictum]; 0.09 mM for alpha-L-arabinofuranosyl-(1->2)-[alpha-L-arabinofuranosyl-(1->3)]-beta-D-xylopyranosyl-(1->4)-beta-D-xylopyranosyl-(1->4)-D-xylose (mutant enzyme A38V, at pH 8.0 and 37°C) [Sarocladium strictum]; 0.09 mM for cellotetraose (mutant enzyme A38V/S388N, at pH 8.0 and 37°C) [Sarocladium strictum]; 0.09 mM for cellopentaose (mutant enzyme A38V/S388N, at pH 8.0 and 37°C) [Sarocladium strictum]; 0.099 mM for xylobiose (mutant enzyme A38V/S388N, at pH 8.0 and 37°C) [Sarocladium strictum]; 0.1 mM for xylotriose (mutant enzyme A38V/S388N, at pH 8.0 and 37°C) [Sarocladium strictum]; 0.1 mM for cellohexaose (mutant enzyme A38V/S388N, at pH 8.0 and 37°C) [Sarocladium strictum]; 0.1 mM for xylohexaose (mutant enzyme A38V/S388N, at pH 8.0 and 37°C) [Sarocladium strictum]; 0.104 mM for xylopentaose (mutant enzyme A38V/S388N, at pH 8.0 and 37°C) [Sarocladium strictum]; 0.11 mM for xylotetraose (mutant enzyme A38V/S388N, at pH 8.0 and 37°C) [Sarocladium strictum]; 0.3 mM for 4-O-methyl-alpha-D-glucopyranosyl uronic acid-(1->2)-beta-D-xylopyranosyl-(1->4)-beta-D-xylopyranosyl-(1->4)-D-xylose (wild type enzyme, at pH 8.0 and 37°C) [Sarocladium strictum]; 12 mM for D-glucose (mutant enzyme A38V, at pH 8.0 and 37°C) [Sarocladium strictum]; 15 mM for D-glucose (wild type enzyme, at pH 8.0 and 37°C) [Sarocladium strictum]; 15 mM for D-glucose (mutant enzyme A38V/S388N, at pH 8.0 and 37°C) [Sarocladium strictum]; 118 mM for D-xylose (mutant enzyme A38V, at pH 8.0 and 37°C) [Sarocladium strictum]; 118 mM for D-xylose (mutant enzyme A38V/S388N, at pH 8.0 and 37°C) [Sarocladium strictum]
KM: 129 mM for D-xylose (wild type enzyme, at pH 8.0 and 37°C) [Sarocladium strictum]
kcat: 5.5 s-1 for D-xylose (mutant enzyme A38V/S388N, at pH 8.0 and 37°C) [Sarocladium strictum]; 6 s-1 for D-glucose (mutant enzyme A38V/S388N, at pH 8.0 and 37°C) [Sarocladium strictum]; 6.2 s-1 for cellobiose (mutant enzyme A38V/S388N, at pH 8.0 and 37°C) [Sarocladium strictum]; 6.3 s-1 for D-glucose (wild type enzyme, at pH 8.0 and 37°C) [Sarocladium strictum]; 6.6 s-1 for cellohexaose (mutant enzyme A38V/S388N, at pH 8.0 and 37°C) [Sarocladium strictum]; 6.9 s-1 for cellotriose (wild type enzyme, at pH 8.0 and 37°C) [Sarocladium strictum]; 7 s-1 for cellobiose (wild type enzyme, at pH 8.0 and 37°C) [Sarocladium strictum]; 7.2 s-1 for cellohexaose (wild type enzyme, at pH 8.0 and 37°C) [Sarocladium strictum]; 7.3 s-1 for cellotriose (mutant enzyme A38V/S388N, at pH 8.0 and 37°C) [Sarocladium strictum]; 7.4 s-1 for D-xylose (wild type enzyme, at pH 8.0 and 37°C) [Sarocladium strictum]; 7.5 s-1 for xylobiose (mutant enzyme A38V/S388N, at pH 8.0 and 37°C) [Sarocladium strictum]; 7.6 s-1 for cellopentaose (mutant enzyme A38V/S388N, at pH 8.0 and 37°C) [Sarocladium strictum]; 7.8 s-1 for cellotetraose (mutant enzyme A38V/S388N, at pH 8.0 and 37°C) [Sarocladium strictum]; 7.8 s-1 for xylohexaose (mutant enzyme A38V/S388N, at pH 8.0 and 37°C) [Sarocladium strictum]; 8.1 s-1 for xylotetraose (mutant enzyme A38V/S388N, at pH 8.0 and 37°C) [Sarocladium strictum]; 8.3 s-1 for cellopentaose (wild type enzyme, at pH 8.0 and 37°C) [Sarocladium strictum]; 8.6 s-1 for xylohexaose (wild type enzyme, at pH 8.0 and 37°C) [Sarocladium strictum]; 8.7 s-1 for xylobiose (wild type enzyme, at pH 8.0 and 37°C) [Sarocladium strictum]; 8.7 s-1 for xylotriose (mutant enzyme A38V/S388N, at pH 8.0 and 37°C) [Sarocladium strictum]; 8.8 s-1 for alpha-L-arabinofuranosyl-(1->3)-beta-D-xylopyranosyl-(1->4)-D-xylose (wild type enzyme, at pH 8.0 and 37°C) [Sarocladium strictum]; 8.8 s-1 for xylopentaose (mutant enzyme A38V/S388N, at pH 8.0 and 37°C) [Sarocladium strictum]; 9 s-1 for alpha-L-arabinofuranosyl-(1->2)-[alpha-L-arabinofuranosyl-(1->3)]-beta-D-xylopyranosyl-(1->4)-beta-D-xylopyranosyl-(1->4)-D-xylose (wild type enzyme, at pH 8.0 and 37°C) [Sarocladium strictum]; 9.7 s-1 for xylotetraose (wild type enzyme, at pH 8.0 and 37°C) [Sarocladium strictum]; 9.9 s-1 for cellotetraose (wild type enzyme, at pH 8.0 and 37°C) [Sarocladium strictum]; 10.3 s-1 for xylotriose (wild type enzyme, at pH 8.0 and 37°C) [Sarocladium strictum]; 10.4 s-1 for xylopentaose (wild type enzyme, at pH 8.0 and 37°C) [Sarocladium strictum]; 10.4 s-1 for D-glucose (mutant enzyme A38V, at pH 8.0 and 37°C) [Sarocladium strictum]; 11 s-1 for 4-O-methyl-alpha-D-glucopyranosyl uronic acid-(1->2)-beta-D-xylopyranosyl-(1->4)-beta-D-xylopyranosyl-(1->4)-D-xylose (wild type enzyme, at pH 8.0 and 37°C) [Sarocladium strictum]; 12 s-1 for cellobiose (mutant enzyme A38V, at pH 8.0 and 37°C) [Sarocladium strictum]; 12.3 s-1 for alpha-L-arabinofuranosyl-(1->3)-beta-D-xylopyranosyl-(1->4)-D-xylose (mutant enzyme A38V, at pH 8.0 and 37°C) [Sarocladium strictum]; 12.4 s-1 for D-xylose (mutant enzyme A38V, at pH 8.0 and 37°C) [Sarocladium strictum]; 12.7 s-1 for cellopentaose (mutant enzyme A38V, at pH 8.0 and 37°C) [Sarocladium strictum]; 12.8 s-1 for cellotetraose (mutant enzyme A38V, at pH 8.0 and 37°C) [Sarocladium strictum]; 13.2 s-1 for cellohexaose (mutant enzyme A38V, at pH 8.0 and 37°C) [Sarocladium strictum]; 13.5 s-1 for alpha-L-arabinofuranosyl-(1->2)-[alpha-L-arabinofuranosyl-(1->3)]-beta-D-xylopyranosyl-(1->4)-beta-D-xylopyranosyl-(1->4)-D-xylose (mutant enzyme A38V, at pH 8.0 and 37°C) [Sarocladium strictum]; 13.7 s-1 for cellotriose (mutant enzyme A38V, at pH 8.0 and 37°C) [Sarocladium strictum]; 14.5 s-1 for xylotriose (mutant enzyme A38V, at pH 8.0 and 37°C) [Sarocladium strictum]; 14.8 s-1 for xylobiose (mutant enzyme A38V, at pH 8.0 and 37°C) [Sarocladium strictum]; 15.2 s-1 for xylopentaose (mutant enzyme A38V, at pH 8.0 and 37°C) [Sarocladium strictum]; 15.2 s-1 for xylohexaose (mutant enzyme A38V, at pH 8.0 and 37°C) [Sarocladium strictum]
kcat: 16 s-1 for xylotetraose (mutant enzyme A38V, at pH 8.0 and 37°C) [Sarocladium strictum]
kcat/KM: 0.05 mM-1 s-1 for D-xylose (mutant enzyme A38V/S388N, at pH 8.0 and 37°C) [Sarocladium strictum]; 0.06 mM-1 s-1 for D-xylose (wild type enzyme, at pH 8.0 and 37°C) [Sarocladium strictum]; 0.11 mM-1 s-1 for D-xylose (mutant enzyme A38V, at pH 8.0 and 37°C) [Sarocladium strictum]; 0.4 mM-1 s-1 for D-glucose (mutant enzyme A38V/S388N, at pH 8.0 and 37°C) [Sarocladium strictum]; 0.42 mM-1 s-1 for D-glucose (wild type enzyme, at pH 8.0 and 37°C) [Sarocladium strictum]; 0.83 mM-1 s-1 for D-glucose (mutant enzyme A38V, at pH 8.0 and 37°C) [Sarocladium strictum]; 36.5 mM-1 s-1 for 4-O-methyl-alpha-D-glucopyranosyl uronic acid-(1->2)-beta-D-xylopyranosyl-(1->4)-beta-D-xylopyranosyl-(1->4)-D-xylose (wild type enzyme, at pH 8.0 and 37°C) [Sarocladium strictum]; 66.7 mM-1 s-1 for cellohexaose (mutant enzyme A38V/S388N, at pH 8.0 and 37°C) [Sarocladium strictum]; 73.3 mM-1 s-1 for xylotetraose (mutant enzyme A38V/S388N, at pH 8.0 and 37°C) [Sarocladium strictum]; 73.3 mM-1 s-1 for xylohexaose (mutant enzyme A38V/S388N, at pH 8.0 and 37°C) [Sarocladium strictum]; 75 mM-1 s-1 for xylobiose (mutant enzyme A38V/S388N, at pH 8.0 and 37°C) [Sarocladium strictum]; 78.3 mM-1 s-1 for cellopentaose (mutant enzyme A38V/S388N, at pH 8.0 and 37°C) [Sarocladium strictum]; 85 mM-1 s-1 for xylotriose (mutant enzyme A38V/S388N, at pH 8.0 and 37°C) [Sarocladium strictum]; 85 mM-1 s-1 for xylopentaose (mutant enzyme A38V/S388N, at pH 8.0 and 37°C) [Sarocladium strictum]; 86.7 mM-1 s-1 for cellotetraose (mutant enzyme A38V/S388N, at pH 8.0 and 37°C) [Sarocladium strictum]; 91.7 mM-1 s-1 for cellohexaose (wild type enzyme, at pH 8.0 and 37°C) [Sarocladium strictum]; 93.3 mM-1 s-1 for cellotriose (mutant enzyme A38V/S388N, at pH 8.0 and 37°C) [Sarocladium strictum]; 115 mM-1 s-1 for alpha-L-arabinofuranosyl-(1->2)-[alpha-L-arabinofuranosyl-(1->3)]-beta-D-xylopyranosyl-(1->4)-beta-D-xylopyranosyl-(1->4)-D-xylose (wild type enzyme, at pH 8.0 and 37°C) [Sarocladium strictum]; 116.7 mM-1 s-1 for cellobiose (mutant enzyme A38V/S388N, at pH 8.0 and 37°C) [Sarocladium strictum]; 135 mM-1 s-1 for xylohexaose (wild type enzyme, at pH 8.0 and 37°C) [Sarocladium strictum]; 136.7 mM-1 s-1 for xylotriose (wild type enzyme, at pH 8.0 and 37°C) [Sarocladium strictum]; 136.7 mM-1 s-1 for xylotetraose (wild type enzyme, at pH 8.0 and 37°C) [Sarocladium strictum]; 143.3 mM-1 s-1 for cellotriose (wild type enzyme, at pH 8.0 and 37°C) [Sarocladium strictum]; 145 mM-1 s-1 for cellopentaose (wild type enzyme, at pH 8.0 and 37°C) [Sarocladium strictum]; 148.3 mM-1 s-1 for alpha-L-arabinofuranosyl-(1->3)-beta-D-xylopyranosyl-(1->4)-D-xylose (wild type enzyme, at pH 8.0 and 37°C) [Sarocladium strictum]; 150 mM-1 s-1 for cellotetraose (wild type enzyme, at pH 8.0 and 37°C) [Sarocladium strictum]; 150 mM-1 s-1 for cellohexaose (mutant enzyme A38V, at pH 8.0 and 37°C) [Sarocladium strictum]; 150 mM-1 s-1 for alpha-L-arabinofuranosyl-(1->2)-[alpha-L-arabinofuranosyl-(1->3)]-beta-D-xylopyranosyl-(1->4)-beta-D-xylopyranosyl-(1->4)-D-xylose (mutant enzyme A38V, at pH 8.0 and 37°C) [Sarocladium strictum]; 151.7 mM-1 s-1 for xylobiose (wild type enzyme, at pH 8.0 and 37°C) [Sarocladium strictum]; 156.7 mM-1 s-1 for cellobiose (wild type enzyme, at pH 8.0 and 37°C) [Sarocladium strictum]; 183.3 mM-1 s-1 for xylotriose (mutant enzyme A38V, at pH 8.0 and 37°C) [Sarocladium strictum]; 196.7 mM-1 s-1 for xylopentaose (wild type enzyme, at pH 8.0 and 37°C) [Sarocladium strictum]; 216.7 mM-1 s-1 for cellopentaose (mutant enzyme A38V, at pH 8.0 and 37°C) [Sarocladium strictum]; 233.3 mM-1 s-1 for cellotetraose (mutant enzyme A38V, at pH 8.0 and 37°C) [Sarocladium strictum]; 233.3 mM-1 s-1 for xylotetraose (mutant enzyme A38V, at pH 8.0 and 37°C) [Sarocladium strictum]; 233.3 mM-1 s-1 for alpha-L-arabinofuranosyl-(1->3)-beta-D-xylopyranosyl-(1->4)-D-xylose (mutant enzyme A38V, at pH 8.0 and 37°C) [Sarocladium strictum]; 250 mM-1 s-1 for cellotriose (mutant enzyme A38V, at pH 8.0 and 37°C) [Sarocladium strictum]
kcat/KM: 283.3 mM-1 s-1 for xylopentaose (mutant enzyme A38V, at pH 8.0 and 37°C) [Sarocladium strictum]; 300 mM-1 s-1 for xylobiose (mutant enzyme A38V, at pH 8.0 and 37°C) [Sarocladium strictum]; 300 mM-1 s-1 for xylohexaose (mutant enzyme A38V, at pH 8.0 and 37°C) [Sarocladium strictum]; 306.7 mM-1 s-1 for cellobiose (mutant enzyme A38V, at pH 8.0 and 37°C) [Sarocladium strictum]
Post-translational modification: glycoprotein [Sarocladium strictum]